Organism: Homo sapiens

Regulation collected from pathway and interaction resources:
EIF1AX (Eukaryotic translation initiation factor 1A, X-chromosomal) activates [this gene product] [HINT, Wang; PMID 32680882, 32883864, 33289941, 35489072, 35732735, 38287194]
MAP3K1 (Mitogen-activated protein kinase kinase kinase 1) acts on [this gene product] [PhosphoPoint, SPIKE; PMID 14743216, 17145710]
MAP3K14 (Mitogen-activated protein kinase kinase kinase 14) acts on [this gene product] [PhosphoPoint, SPIKE; PMID 14743216, 17145710]
EIF5B (Eukaryotic translation initiation factor 5B) activates [this gene product] [HINT, Wang; PMID 35732735]
Signalling regulators without a cited paper, each activates [this gene product]: EIF1, EIF2S2, EIF5, EIF6, RPS6KB1 [Wang]
E2F4 (Transcription factor E2F4) regulates transcription of [this gene product] [HTRIdb; PMID 17531812]
MYC (Myc proto-oncogene protein) induces transcription of [this gene product] [TFactS; PMID 11085504]
hsa-miR-338 targets the mRNA of [this gene product] [miRTarBase; PMID 36562844]
Binding partners, no direction known: RPL5 [HINT, Wang; PMID 20434207, 35271311]; RPS11 [HINT, Wang; PMID 23636399, 25901680, 25957688, 26155016, 27665925, 28723557, 28732596, 29143818, 29401259, 29875412, 31080011, 31160784, 32268098, 32680882, 32687489, 32744497, 32883864, 32908316, 32995777, 33009412, 33208940, 33289941, 33908345, 34516797, 35489072, 35732735, 36259929, 36321656, 36951107, 37733586, 37802027, 37992713, 38227611, 38287194, 38641729]; RPS15A [HINT, Wang; PMID 23636399, 25901680, 25957688, 26155016, 27665925, 28723557, 28732596, 29143818, 29401259, 29875412, 31080011, 31160784, 32268098, 32680882, 32687489, 32744497, 32883864, 32908316, 32995777, 33009412, 33208940, 33289941, 33908345, 34516797, 35489072, 35732735, 36259929, 36321656, 36951107, 37733586, 37802027, 37992713, 38227611, 38287194, 38641729]

Intercellular roles and location: intracellular

Target: RPS23
Identifier: P62266
Protein name: Small ribosomal subunit protein uS12